MNXR106665: (S)-lactate acetaldehyde-lyase (formate-forming)

Reaction: (S)-lactate (MNXM1371363) = formate (MNXM39) + acetaldehyde (MNXM75)
Mass and charge balanced.
Compounds:
- (S)-lactate (MNXM1371363; chebi:16651), C3H5O3, charge -1, SMILES C[C@H](O)C(=O)[O-]
- formate (MNXM39; chebi:15740), CHO2, charge -1, SMILES [H]C(=O)[O-]
- acetaldehyde (MNXM75; chebi:15343), C2H4O, charge 0, SMILES CC=O
EC numbers: 4.1.2.36 (lactate aldolase)

The same reaction in each source database:
- KEGG R00753 ((S)-lactate acetaldehyde-lyase (formate-forming)): (S)-Lactate <=> Formate + Acetaldehyde
- MetaCyc LACTATE-ALDOLASE-RXN: (S)-lactate => formate + acetaldehyde
- Rhea 17909: (S)-lactate = acetaldehyde + formate
- ModelSEED rxn00542 ((S)-lactate acetaldehyde-lyase (formate-forming); (S)-Lactate acetaldehyde-lyase; (S)-lactate acetaldehyde-lyase; R00753; lactate aldolase; lactate synthase): L-Lactate = Formate + Acetaldehyde
- VMH LACLi: L-lactate => Acetaldehyde + Formate
